A model for the function of RAN1 in the ethylene signaling pathway
Effect of nano silver and silver nitrate on seed yield of (Ocimum basilicum L.). Fatemeh Nejatzadeh-Barandozi, et al. Org Med Chem Lett. 2014;4:11-11. PMC4189604, F2

A model for the function of RAN1 in the ethylene signaling pathway. RAN1 is presumed to be localized in the membrane of a post-Golgi compartment. Copper ions received from CCH, a putative copper chaperon, is transported by RAN1 into a post-Golgi compartment, delivering the metal to membrane-targeted ethylene receptor apoproteins that become able to coordinate ethylene after the incorporation of copper ions. In the absence of the hormone, the receptors are active and negatively regulate downstream signaling components, preventing hormone-response phenotypes. Ethylene is expected to inactivate the receptors upon binding, presumably by causing a reduction in histidine kinase/phosphatase activity. This, in turn, results in derepression of downstream signaling components (EIN2, EIN3) and activation of hormone-response phenotypes. The metal-deficient ethylene receptors are nonfunctional, resulting in a constitutively activated signaling pathway.
